Candidate Homo sapiens genes, from OCR of the figure and alias matching: TSC1, TSC2, RHEB, MLST8, DEPTOR

Caption: A putative schematic representation of the mTOR signaling pathway in APS. After stimulation with growth factors, cytokines, or aPL, mTORC1 can also be activated in the RAS/RAF/MEK/ERK or PI3K/AKT signaling pathways via the phosphorylation of the TSC complex and Rheb binding. pAKT negativity suggests that mTORC1 activation occurs via the RAS/RAF/MEK/ERK pathway to increase S6 protein. In addition to regulating mTORC1, pAKT is also a substrate of mTORC2; therefore, the absence of pAKT may indicate that mTORC2 is not activated. Furthermore, mTORC1 inhibits mTORC2 activation by negatively regulating PI3K/AKT signaling through the S6 protein. Increased hypoxia and oxidative stress may also enhance mTORC1 activity involving HIF-1, REDD1, the TSC complex, and Rheb protein. Active mTORC1 and elevated S6 levels mediate increased cell proliferation, cell survival, cell growth, and inflammation, which promote vasculopathy (APS, antiphospholipid syndrome; aPL, antiphospholipid antibodies; mTOR, mammalian target of rapamycin; mTORC1, mTOR complex 1; mTORC2, mTOR complex 2; Raptor, Regulatory-associated protein of mTOR; Deptor, DEP-domain-containing mTOR-interacting protein; PRAS40, Prolin-rich AKT substrate 40 kDa, mLST8, Mammalian Lethal with Sec-13 protein 8; Rictor, Rapamycin-intensive companion of mTOR; mSIN1, Mammalian stress-activated map kinase-interacting protein 1; Tel2, Telomere maintenance 2; Protor, Protein observed with rictor; Tti1, Tel2-interacting protein; PI3K, phosphatidylinositol-3-kinase; AKT, protein kinase B; MEK, mitogen-activated protein kinase; ERK, extracellular-signal-regulated kinase; TSC, tuberous sclerosis; Rheb, RAS homolog enriched in brain; REDD1, DNA damage-inducible transcript; HIF-1, hypoxia inducible factor 1; S6, ribosomal S6 protein). Created with BioRender (https://BioRender.com/h69q286 (accessed on 16 March 2025))
Paper: Activation of the Mammalian Target of Rapamycin Pathway in Endothelial Cells in Antiphospholipid Antibody-Positive Patients with Leg Ulcers. András L. Kovács, et al. Int J Mol Sci. 2025 Mar;26(6). PMC11942745, F3
Pathway figure: Putative schematic representation of the mTOR signaling pathway in APS
